sairei-to
Rattus norvegicus, Comparative Toxicogenomics Database, MeSH C080903

Sairei-to results in increased expression of protein:
- Crh (PMID 8233027)
- Pomc (PMID 8247339)

Sairei-to results in increased expression of mRNA:
- Pomc (PMID 8247339)

Interactions in context:
- CRH protein affects the reaction [sairei-to results in increased expression of POMC protein] (PMID 8247339)
- sairei-to inhibits the reaction [Prednisolone results in decreased expression of CRH protein] (PMID 9625448)
- [sairei-to results in increased expression of CRH protein] which results in increased expression of POMC mRNA (PMID 8233027)
- [sairei-to results in increased expression of CRH protein] which results in increased expression of POMC protein (PMID 8233027)
- sairei-to inhibits the reaction [Prednisolone results in decreased expression of POMC protein modified form] (PMID 9625448)
